An enzyme

Reaction
* Transfers a xylosyl residue from UDP-D-xylose to a D-galactose residue in xylogalacturonan, forming a beta-1,3-D-xylosyl-D-galactose linkage.

This enzyme is xylogalacturonan beta-1,3-xylosyltransferase.
EC 2.4.2.41
Class: Transferases > Glycosyltransferases > Pentosyltransferases
Systematic name: UDP-D-xylose:xylogalacturonan 3-beta-D-xylosyltransferase
Also called: xylogalacturonan xylosyltransferase; XGA xylosyltransferase

Comment
* Involved in plant cell wall synthesis. The enzyme from Arabidopsis thaliana also transfers D-xylose from UDP-D-xylose onto oligogalacturonide acceptors. The enzyme did not show significant activity with UDP-glucose, UDP-galactose, or UDP-N-acetyl-D-glucosamine as sugar donors.

Orthologs
* xylogalacturonan beta-1,3-xylosyltransferase (XGD1, K18789): Arabidopsis AT3G42180, AT5G11130, XGD1

History
* EC 2.4.2.41 created 2009

References
* Jensen JK et al. Identification of a xylogalacturonan xylosyltransferase involved in pectin biosynthesis in Arabidopsis. Plant Cell 20:1289-302 (2008) PMID:18460606
